Pathway figure: Proposed biosynthetic pathway of Rosmarinic Acid
Paper: Molecular Pathways of Rosmarinic Acid Anticancer Activity in Triple-Negative Breast Cancer Cells: A Literature Review. Evangelia K. Konstantinou, et al. Nutrients. 2024 Jan;16(1). PMC10780465, F2
Possible Homo sapiens genes, matched automatically to the figure's text: PAM, LRIT1, SHCBP1, HPPD, HPD, LYST, KRAS, HRAS, NRAS

Caption: Proposed biosynthetic pathway of Rosmarinic Acid. Enzymes are shown with in orange and blue letters. Enzyme substrates are shown in black letters. The chemical structure derived from L-Phenylalanine is shown in blue and the chemical structure derived from L-Tyrosine is shown in brown-red. Green color shows the hydroxyl groups that come from the action of enzyme CYP450
